sulfoquinovose degradation V in Escherichia coli DH1
Subsystem of iECDH1ME8569_1439, a genome-scale metabolic model of Escherichia coli DH1. It holds 1 reaction.
The model file names no subsystems; reactions are grouped by the subsystem or pathway that their identifiers have in BiGG, VMH, KEGG or MetaCyc, so a group may be only a fragment of its pathway.

Boundary reactions, extracellular space, leaves the system: Isethionic acid.